# RGC
Organism: Homo sapiens
Source: kinase.com, group

Members (5):
GUCY2C, GUCY2D, GUCY2F, NPR1, NPR2